Left side:
- N-[(4E,6E,10S,12Z,14E)-6,10-dimethyl-3-oxohexadeca-4,6,12,14-tetraenoyl]-L-tyrosyl-[ACP]: GENERIC:16623; reactive part O-(S-{N-[(4E,6E,10S,12Z,14E)-6,10-dimethyl-3-oxohexadeca-4,6,12,14-tetraenoyl]-L-tyrosyl}pantetheine-4'-phosphoryl)serine residue (CHEBI:155893)
Right side:
- (3E,5S)-3-[(2E,4E,8S,10E,12Z)-1-hydroxy-4,8-dimethyltetradeca-2,4,10,12-tetraen-1-ylidene]-5-[(4-hydroxyphenyl)methyl]pyrrolidine-2,4-dione [(2E,4E,8S,10E,12Z)-1-[(3E,5S)-5-[(4-hydroxyphenyl)methyl]-2,4-dioxopyrrolidin-3-ylidene]-4,8-dimethyltetradeca-2,4,10,12-tetraen-1-olate]: CHEBI:155890; formula C27H32NO4, charge -1; SMILES C/C=C\C=C\C[C@@H](C)CC/C=C(C)/C=C/C([O-])=C1\C(=O)N[C@@H](Cc2ccc(O)cc2)C1=O
- holo-[ACP]: GENERIC:9685; reactive part O-(pantetheine-4'-phosphoryl)-L-serine residue (CHEBI:64479)
- H(+) [hydron]: CHEBI:15378; formula H, charge 1; SMILES [H+]
Reaction SMILES (left to right): *N[C@@H](COP(=O)([O-])OCC(C)(C)[C@@H](O)C(=O)NCCC(=O)NCCSC(=O)[C@H](CC1=CC=C(O)C=C1)NC(=O)CC(=O)/C=C/C(C)=C/CC[C@H](C)C/C=C\C=C\C)C(*)=O>>C/C=C\C=C\C[C@@H](C)CC/C=C(C)/C=C/C([O-])=C1\C(=O)N[C@@H](CC2=CC=C(O)C=C2)C1=O.*N[C@@H](COP(=O)([O-])OCC(C)(C)[C@@H](O)C(=O)NCCC(=O)NCCS)C(*)=O.[H+]
Status: approved, chemically balanced.

Enzymes curated in Swiss-Prot (3 proteins, 3 organisms):
- Neonectria sp. (strain DH2): iliB, Trans-enoyl reductase iliB (P0DO31; physiological direction left-to-right; experimental; PMID:31216742)
- Talaromyces variabilis (Penicillium variabile): iccB, Trans-enoyl reductase iccB (A0A482N9T9; physiological direction left-to-right; experimental; PMID:30905148)
- Trichoderma reesei (strain QM6a) (Filamentous fungus) (Hypocrea jecorina): iliB, Trans-enoyl reductase iliB (G0REX7; physiological direction left-to-right; experimental; PMID:34947016)

Literature: PMID:31216742, PMID:30905148

These participants make up RHEA:64548: N-[(4E,6E,10S,12Z,14E)-6,10-dimethyl-3-oxohexadeca-4,6,12,14-tetraenoyl]-L-tyrosyl-[ACP] = (3E,5S)-3-[(2E,4E,8S,10E,12Z)-1-hydroxy-4,8-dimethyltetradeca-2,4,10,12-tetraen-1-ylidene]-5-[(4-hydroxyphenyl)methyl]pyrrolidine-2,4-dione + holo-[ACP] + H(+)
